Gut-Flora-Dependent Metabolite Trimethylamine-N-Oxide Promotes Atherosclerosis-Associated Inflammation Responses by Indirect ROS Stimulation and Signaling Involving AMPK and SIRT1
Gut-Flora-Dependent Metabolite Trimethylamine-N-Oxide Promotes Atherosclerosis-Associated Inflammation Responses by Indirect ROS Stimulation and Signaling Involving AMPK and SIRT1. Sa Zhou, et al. Nutrients. 2022 Aug;14(16):3338. PMC9416570, F9

TMAO-mediated inflammation via ROS and the AMPK/SIRT1-signaling pathway.

Automatic matches of the figure's words to Homo sapiens gene names (unchecked): PRKAA1, PRKAA2, PRKAB1, PRKAB2, PRKAG1, PRKAG2, PRKAG3, SIRT1, IL13, MMP9, TNF
